SynGO synapse annotation of Shank2
Organism: Rattus norvegicus
Type: Gene Ontology causal activity model
Rationale: Fig.3E,F Shank2 is associated with the PSD Literal "labeling is relatively weak in dendrites (d), enhanced toward dendritic spines (sp), and very strong at PSDs (arrowheads, arrows). " Fig 4 Shank2 is synaptically localized Literal "Figure 4A,B illustrates the punctate distribution and close apposition of ProSAP1-immunoreactive structures and the presynaptic cytomatrix protein Bassoon. The virtually complementary localization of ProSAP1 and the synap- tic vesicle protein synaptophysin or Bassoon at mossy fiber bou- tons of the CA3 region can be seen in Figure 4C,D.". Experimental description: Electron microscopy is performed in rat brain's slices Literal from M&M "Electron microscopy was performed using vibratome sections (50 m) from rat brains fixed by perfusion with Karnowsky's solution," Experiment of immunohistochemistry are made in rat. Literal from M&M "Immunocytochemical staining was performed using 7 m microtome sections from rat brains"
Gene products: Shank2

Annotated activities:
1. activity of Shank2 [confocal microscopy, electron microscopy, immunodetection assay: PMID 10414979]
   occurs in: postsynaptic density (part of hippocampal mossy fiber to CA3 synapse) [PMID 10414979]

2. activity of Shank2 [confocal microscopy, electron microscopy, immunodetection assay: PMID 10414979]
   occurs in: postsynaptic density (part of glutamatergic synapse (part of hippocampal formation)) [PMID 10414979]